Organism: Caenorhabditis elegans

Components:
1. gls-1 (Germline survival defective-1, UniProt Q8I4M5)
2. gld-3 (Defective in germ line development protein 3, UniProt Q95ZK7)

Evidence: physical interaction evidence used in manual assertion (ECO:0000353); intact:EBI-14989639
References: PMID 19461891

Complex: gls-1-gld-3 complex
Complex Portal accession: CPX-1132

Translation regulator complex which, in early embryos, promotes the expression of mRNAs that encode germline survival factors. During hermaphrodite development, the complex promotes the sperm/oocyte switch by freeing the translational repressor fbf-1 to turn off sperm promoting factors. The complex is essential for germline survival during post-embryonic germline development. Upon dissociation of the complex, germ cells fail to survive into adulthood.

Properties: gls-1 interacts with gld-3 in an RNA-independent manner.

Gene Ontology: positive regulation of gene expression (GO:0010628); regulation of translation (GO:0006417); translation regulator activity (GO:0045182); germ-line sex determination (GO:0018992); P granule (GO:0043186)